Thiamine diphosphate biosynthesis in Pediococcus pentosaceus (strain ATCC 25745 / CCUG 21536 / LMG 10740 / 183-1w)

Class: Cofactor biosynthesis

Member: Probable tRNA sulfurtransferase, gene thiI (PEPE_1293), UniProt Q03EN8, EC 2.8.1.4
  [ThiI sulfur-carrier protein]-S-sulfanyl-L-cysteine + a uridine in tRNA + 2 reduced [2Fe-2S]-[ferredoxin] + ATP + H(+) = [ThiI sulfur-carrier protein]-L-cysteine + a 4-thiouridine in tRNA + 2 oxidized [2Fe-2S]-[ferredoxin] + AMP + diphosphate [RHEA:24176]
  [ThiS sulfur-carrier protein]-C-terminal Gly-Gly-AMP + S-sulfanyl-L-cysteinyl-[cysteine desulfurase] + AH2 = [ThiS sulfur-carrier protein]-C-terminal-Gly-aminoethanethioate + L-cysteinyl-[cysteine desulfurase] + A + AMP + 2 H(+) [RHEA:43340]
  Location: Cytoplasm
  Function: Catalyzes the ATP-dependent transfer of a sulfur to tRNA to produce 4-thiouridine in position 8 of tRNAs, which functions as a near-UV photosensor. Also catalyzes the transfer of sulfur to the sulfur carrier protein ThiS, forming ThiS-thiocarboxylate. This is a step in the synthesis of thiazole, in the thiamine biosynthesis pathway. The sulfur is donated as persulfide by IscS.
  Evidence for the pathway: by sequence model

Sub-pathway: 4-methyl-5-(2-phosphoethyl)-thiazole from 5-(2-hydroxyethyl)-4-methylthiazole
Step 1 of 1: Hydroxyethylthiazole kinase, gene thiM (PEPE_0558), UniProt Q03GM6, EC 2.7.1.50
  5-(2-hydroxyethyl)-4-methylthiazole + ATP = 4-methyl-5-(2-phosphooxyethyl)-thiazole + ADP + H(+) [RHEA:24212]
  Cofactors: Mg(2+)
  Function: Catalyzes the phosphorylation of the hydroxyl group of 4-methyl-5-beta-hydroxyethylthiazole (THZ).
  Evidence for the pathway: by sequence model

Sub-pathway: thiamine phosphate from 4-amino-2-methyl-5-diphosphomethylpyrimidine and 4-methyl-5-(2-phosphoethyl)-thiazole
Step 1 of 1: Thiamine-phosphate synthase, gene thiE (PEPE_0560), UniProt Q03GM4, EC 2.5.1.3
  2-[(2R,5Z)-2-carboxy-4-methylthiazol-5(2H)-ylidene]ethyl phosphate + 4-amino-2-methyl-5-(diphosphooxymethyl)pyrimidine + 2 H(+) = thiamine phosphate + CO2 + diphosphate [RHEA:47844]
  2-(2-carboxy-4-methylthiazol-5-yl)ethyl phosphate + 4-amino-2-methyl-5-(diphosphooxymethyl)pyrimidine + 2 H(+) = thiamine phosphate + CO2 + diphosphate [RHEA:47848]
  4-methyl-5-(2-phosphooxyethyl)-thiazole + 4-amino-2-methyl-5-(diphosphooxymethyl)pyrimidine + H(+) = thiamine phosphate + diphosphate [RHEA:22328]
  Cofactors: Mg(2+)
  Function: Condenses 4-methyl-5-(beta-hydroxyethyl)thiazole monophosphate (THZ-P) and 2-methyl-4-amino-5-hydroxymethyl pyrimidine pyrophosphate (HMP-PP) to form thiamine monophosphate (TMP).
  Evidence for the pathway: by sequence model
